Curated chemical-gene interactions, Comparative Toxicogenomics Database
Organism: Rattus norvegicus

The compound binds to protein:
- Afp (PMID 23013281)

Compound: 4'-hydroxyflavanone (MeSH C561123)
